MNXR147399: Oleoyl-[acyl-carrier protein] hydrolase

Reaction: hexadecanoate (MNXM108) + ACP (MNXM740696) = palmitoyl-[acyl-carrier protein] (MNXM728536) + H2O (WATER)
Not balanced or not checked.
Compounds:
- hexadecanoate (MNXM108; chebi:7896), C16H31O2, charge -1, SMILES CCCCCCCCCCCCCCCC(=O)[O-]
- ACP (MNXM740696; seedM:cpd11493)
- palmitoyl-[acyl-carrier protein] (MNXM728536; chebi:5697), C16H31OS*, charge 0, SMILES [*]SC(=O)CCCCCCCCCCCCCCC
- H2O (WATER; mnx:WATER), H2O, charge 0, SMILES [H]O[H]
EC numbers: 2.3.1.85 (fatty-acid synthase system); 3.1.2.14 (oleoyl-[acyl-carrier-protein] hydrolase)

The same reaction in each source database:
- ModelSEED rxn06033 (Oleoyl-[acyl-carrier protein] hydrolase; Acyl-[acyl-carrier-protein] hydrolase; Oleoyl-[acyl-carrier-protein] hydrolase; R01706; acyl-acp hydrolase (c16:0); hexadecanoyl-[acyl-carrier protein] hydrolase): H2O + hexadecanoyl-acp = Palmitate + ACP
- ModelSEED rxn31328 (Oleoyl-[acyl-carrier-protein] hydrolase; Acyl-[acyl-carrier-protein] hydrolase; Oleoyl-[acyl-carrier protein] hydrolase; R_R01706_p; acyl-acp hydrolase (c16:0); hexadecanoyl-[acyl-carrier protein] hydrolase): H2O + hexadecanoyl-acp = Palmitate + ACP
